gng2 (ZFIN:ZDB-GENE-050417-59)
GO-CAM causal activity model. Organism: Danio rerio.

Annotated activities:
- gng2 acts causally upstream of or within sprouting angiogenesis [mutant phenotype: PMID 16537812]
- gng2 acts causally upstream of or within vascular endothelial growth factor receptor signaling pathway [genetic interaction: PMID 16537812]
Other statements:
- gng2 (located in cytosol) [direct assay: PMID 19786091]
- gng2 (located in membrane) [direct assay: PMID 19786091]